Pathway: glycogen biosynthesis
Organism: Streptococcus pneumoniae (strain ATCC BAA-255 / R6)

Class: Glycan biosynthesis

Member: Glycogen synthase, gene glgA (spr1032), UniProt Q8DPS3, EC 2.4.1.21
  [(1->4)-alpha-D-glucosyl](n) + ADP-alpha-D-glucose = [(1->4)-alpha-D-glucosyl](n+1) + ADP + H(+) [RHEA:18189]
  Evidence for the pathway: by sequence model
Member: 1,4-alpha-glucan branching enzyme GlgB, gene glgB (spr1029), UniProt Q8DPS6, EC 2.4.1.18
  Transfers a segment of a (1->4)-alpha-D-glucan chain to a primary hydroxy group in a similar glucan chain.
  Evidence for the pathway: by sequence model
Member: Glucose-1-phosphate adenylyltransferase, gene glgC (spr1030), UniProt Q8DPS5, EC 2.7.7.27
  alpha-D-glucose 1-phosphate + ATP + H(+) = ADP-alpha-D-glucose + diphosphate [RHEA:12120]
  Evidence for the pathway: by sequence model
